Regulatory module: Module M32: catechol-containing compound metabolic process
Species: Corynebacterium glutamicum ATCC 13032
Database: Abasy Atlas
Enriched processes: catechol-containing compound metabolic process (GO:0009712, q = 4.0e-02)
Method: natural decomposition of the regulatory network into locally independent modules

Genes:
- catA3: catechol 1,2-dioxygenase
- cg3386: maleylacetate reductase
- cg3388
- iolT2: major facilitator superfamily permease
